Zfp35 (MGI:MGI:99179)
GO-CAM causal activity model. Organism: Mus musculus.

Annotated activities:
- Zfp35 acts causally upstream of or within inflammatory response to antigenic stimulus [mutant phenotype: PMID 19783676]
- Zfp35 acts causally upstream of or within negative regulation of T-helper 2 cell differentiation [mutant phenotype: PMID 19783676]
- Zfp35 acts causally upstream of or within negative regulation of type 2 immune response [mutant phenotype: PMID 19783676]